Chlorzoxazone
KEGG compound C07931

Properties
* Formula: C7H4ClNO2
* Exact mass: 168.9931
* Mol weight: 169.56

Comment
* Same as: D00771

Cross-references
* CAS: 95-25-0
* PubChem: 10133
* ChEBI: 3655
* PDB-CCD: CLW[PDBj]
* NIKKAJI: J3.950K
